A lipid-related gene of Caenorhabditis elegans (LIPID MAPS Proteome Database).

Reactome pathways: Ion channel transport; Ligand-gated ion channel transport; Transmembrane transport of small molecules
GO function: acetylcholine receptor activity (NAS); extracellular ligand-gated ion channel activity (IEA); ion channel activity (TAS)
GO process: endocytosis (IMP); ion transmembrane transport (TAS); regulation of endocytosis (IMP); synaptic transmission (NAS)
GO component: cytoplasmic vesicle (IDA); cytoplasmic vesicle membrane (IDA); integral component of membrane (IEA)
Domains: Neurotransmitter-gated ion-channel; Neurotransmitter-gated ion-channel ligand-binding domain; Neurotransmitter-gated ion-channel, conserved site

The entry described above is cup-4, Protein CUP-4 (Caenorhabditis elegans).